The Raffinose Porin (RafY) Family (TC 1.B.15)
=============================================

Transporter Classification Database family. Class 1: Channels/Pores; subclass 1.B: β-Barrel Porins. Superfamily: Outer Membrane Pore-forming Protein I (OMPP-I) Superfamily.

The RafY family consists of a single porin protein, RafY, encoded within the E. coli plasmid pRSD2. pRSD2 also encodes the permease and enzymes required for raffinose utilization. The gene order is: rafR (regulatory protein), rafA (α-galactosidase), rafB (permease), rafD (invertase) and rafY (porin). The RafY porin in the outer membrane of E. coli can accommodate many oligosaccharides including several disaccharides, the trisaccharide raffinose, the tetrasaccharides maltotetraose and stachyose, the hexasaccharide maltohexaose and the heptasaccharide maltoheptaose. Thus, RafY is a general porin capable of transporting many oligosaccharides and other molecules across the outer membrane of Gram-negative bacteria. In this respect it resembles ScrY (TC #1.B.3.1.2), the sucrose porin, which also exhibits broad specificity, but not MalL (LamB) (TC #1.B.3.1.1), maltoporin which is largely specific for maltooligosaccharides. However, it has been shown to transport ions with slight selectivity for cations over anions. It appears to have a relatively large inner pore diameter and to lack a carbohydrate binding site.

The generalized transport reaction catalyzed by RafY is:

Solute (out) Solute (periplasm).